# intraflagellar transport protein 57
KEGG ortholog K04638
Symbol: IFT57, HIPPI, ESRRBL1

[Pathways]
  Huntington disease (map05016)
  Pathways of neurodegeneration - multiple diseases (map05022)

[Diseases]
  Oral-facial-digital syndrome (H00454)

[Functional classification]
  KEGG Orthology (KO) > Brite Hierarchies > Protein families: signaling and cellular processes > Cilium and associated proteins
  Cilium and associated proteins > Primary cilia and associated proteins > Intraflagellar transport (IFT) complex B2

[Genes in model organisms]
  Homo sapiens (human): IFT57
  Mus musculus (house mouse): Ift57
  Drosophila melanogaster (fruit fly): IFT57
  Caenorhabditis elegans (nematode): che-13
  Rattus norvegicus (rat): Ift57
  Danio rerio (zebrafish): ift57

[References]
  Gervais FG et al. Recruitment and activation of caspase-8 by the Huntingtin-interacting protein Hip-1 and a novel partner Hippi. Nat Cell Biol 4:95-105 (2002) doi:10.1038/ncb735
